3-{[(2E)-4-amino-4-oxobut-2-enoyl]amino}-L-alanine:L-valine ligase (ADP-forming)
KEGG reaction R10942

[Equation]
ATP + 3-{[(2E)-4-Amino-4-oxobut-2-enoyl]amino}-L-alanine + L-Valine <=> ADP + Orthophosphate + Dapdiamide A

[Compounds]
  ATP (C00002, C10H16N5O13P3)
  ADP (C00008, C10H15N5O10P2)
  Orthophosphate (C00009, H3PO4)
  L-Valine (C00183, C5H11NO2)
  Dapdiamide A (C20962, C12H20N4O5)
  3-{[(2E)-4-Amino-4-oxobut-2-enoyl]amino}-L-alanine (C20966, C7H11N3O4)

[Substrate-product pairs]
  L-Valine / Dapdiamide A (RC00064)
  Dapdiamide A / 3-{[(2E)-4-Amino-4-oxobut-2-enoyl]amino}-L-alanine (RC00141)

[Pathways]
  Biosynthesis of various antibiotics (map00998)
  Metabolic pathways (map01100)
  Biosynthesis of secondary metabolites (map01110)

[Modules]
  Dapdiamides biosynthesis, L-2,3-diaminopropanoate => dapdiamide A/B/C (M00904)

[Enzymes]
  dapdiamide synthase (EC 6.3.2.47)

[Orthologs]
  dapdiamide synthase (ddaF, K22114)

[Cross-references]
  RHEA: 44347
